MNXR149003: 20alpha-Hydroxycholesterol,hydrogen-donor:oxygen oxidoreductase (17-alpha-hydroxylating)

Reaction: (20S)-17alpha,20-dihydroxycholesterol (MNXM1137693) + NADP(+) (MNXM5) + H2O (WATER) = 20-hydroxycholesterol (MNXM1364606) + H(+) (MNXM1) + O2 (MNXM735438) + NADPH (MNXM738702)
Mass and charge balanced.
EC numbers: 1.14.99.9 (Transferred entry: 1.14.14.19)

The same reaction in each source database:
- ModelSEED rxn03320 (20alpha-Hydroxycholesterol,hydrogen-donor:oxygen oxidoreductase (17-alpha-hydroxylating); (17-alpha-hydroxylating); 20alpha-Hydroxycholesterol,hydrogen-donor:oxygen oxidoreductase; R04853): NADPH + O2 + H+ + 20alpha-Hydroxycholesterol = H2O + NADP + 17alpha,20alpha-Dihydroxycholesterol
